Stimulating progress in regenerative medicine: improving the cloning and recovery of cryopreserved human pluripotent stem cells with ROCK inhibitors
Stimulating progress in regenerative medicine: improving the cloning and recovery of cryopreserved human pluripotent stem cells with ROCK inhibitors. Angie Rizzino. Regen Med. ;5(5):799-807. PMC3037821, F1

The p160 ROCK is activated by several upstream pathways, including activated Rho-GTP and activated caspase 3. ROCK has a wide range of targets that are regulated when phosphorylated by ROCK. Downstream signaling of ROCK can influence many different biological responses, including cell migration, cell adhesion and apoptosis. ROCKi are believed to primarily inhibit the activity of ROCK 1 and 2, but may influence the activity of other kinases.ERM: Ezrin, radixin and moesin; GF: Growth factor; GFAP: Glial fibrillary acidic protein; GFR: Growth factor receptor; GPCR: G-protein-coupled receptor; MLC: Myosin light chain; MLCP: Myosin light chain phosphatase; NF-L: Neurofilament protein; NHE: Na+/H+ exchanger; PRK: Protein kinase C-related kinase; ROCK: Rho-associated coiled-coil kinase; ROCKi: ROCK inhibitor.
